Adenine
Danio rerio, Comparative Toxicogenomics Database, MeSH D000225

Effects on cell and tissue processes:
- [Cadmium affects metabolic process] which results in increased abundance of Adenine, in Intestines (PMID 39288879)
- [[Polyvinyl Chloride results in increased abundance of Microplastics] which affects metabolic process] which results in increased abundance of Adenine, in Intestines (PMID 39288879)
